# N1a-N1b:*-C5a:C1a-C1a
KEGG reaction class RC00555 (atom-type changes at the reaction centre, the different atoms and the matched atoms)

Substrate-product pairs
  Methylamine / N-Methylhexanamide
  Methylamine / N5-Methyl-L-glutamine
  Methylamine / N-Methyl-2-oxoglutaramate

Reactions
  ATP + L-Glutamate + Methylamine <=> ADP + Orthophosphate + N5-Methyl-L-glutamine (R01585)
  N-Methyl-2-oxoglutaramate + H2O <=> Methylamine + 2-Oxoglutarate (R01587)
  N-Methylhexanamide + H2O <=> Hexanoic acid + Methylamine (R03620)
